Ortholog: small nucleolar RNA SNORA30/37
KEGG ortholog K26335
Symbol: SNORA30_37, ACA30_37

## Functional classification
- KEGG Orthology (KO) > Brite Hierarchies > Protein families: genetic information processing > Ribosome biogenesis
- KEGG Orthology (KO) > Brite Hierarchies > RNA family > Non-coding RNAs
- Ribosome biogenesis > Related small nucleolar RNAs > Box H/ACA snoRNAs > SnoRNAs act as guides for pseudouridynation
- Non-coding RNAs > Small nucleolar RNA

## Genes in model organisms
- Homo sapiens (human): SNORA30B, 124900399, SNORA30, SNORA37
- Mus musculus (house mouse): Snora30, Gm25133
- Rattus norvegicus (rat): Snora30

## References
- Kiss AM et al. Human box H/ACA pseudouridylation guide RNA machinery. Mol Cell Biol 24:5797-807 (2004) doi:10.1128/MCB.24.13.5797-5807.2004
